Tinidazole (JP18/USP/INN)
KEGG drug D01426
Also called: Haisigyn (TN); Tindamax (TN)

Properties:
- Formula: C8H13N3O4S
- Exact mass: 247.0627
- Mol weight: 247.27

Efficacy:
- Antiprotozoal

Diseases:
- Trichomoniasis
- Giardiasis
- Amebiasis
- Bacterial vaginosis

Class:
- Antiparasitic
- DG01884  Imidazole antiprotozoal

Classification:
- Anatomical Therapeutic Chemical (ATC) classification > G GENITO URINARY SYSTEM AND SEX HORMONES > G01 GYNECOLOGICAL ANTIINFECTIVES AND ANTISEPTICS > G01A ANTIINFECTIVES AND ANTISEPTICS, EXCL. COMBINATIONS WITH CORTICOSTEROIDS > G01AF Imidazole derivatives > G01AF21 Tinidazole
- Anatomical Therapeutic Chemical (ATC) classification > J ANTIINFECTIVES FOR SYSTEMIC USE > J01 ANTIBACTERIALS FOR SYSTEMIC USE > J01X OTHER ANTIBACTERIALS > J01XD Imidazole derivatives > J01XD02 Tinidazole
- Anatomical Therapeutic Chemical (ATC) classification > P ANTIPARASITIC PRODUCTS, INSECTICIDES AND REPELLENTS > P01 ANTIPROTOZOALS > P01A AGENTS AGAINST AMOEBIASIS AND OTHER PROTOZOAL DISEASES > P01AB Nitroimidazole derivatives > P01AB02 Tinidazole
- USP drug classification > Antibacterials > Antibacterials, Other > Tinidazole
- Therapeutic category of drugs in Japan > 2  Agents affecting individual organs > 25  Urogenital and anal organ agents > 252  Genital organ agents > 2529  Others
- Therapeutic category of drugs in Japan > 6  Agents against pathologic organisms and parasites > 64  Parasitics (systemic) > 641  Antiprotozoans > 6419  Others
- Drug groups > Antiparasitic > DG01884  Imidazole antiprotozoal
- Antimicrobials > Antibacterials > Bactericidal action > Imidazole
- Antimicrobials > Antiparasitics > Agents against Amebiasis and other antiprotozoals > Nitroimidazole derivatives
- Drugs listed in the Japanese Pharmacopoeia > Chemicals
- New drug approvals in the USA [br08319.html] > New molecular entities and new therapeutic biological products
- New drug approvals in the USA, Europe and Japan [br08328.html] > Approval dates by FDA, EMA and PMDA

Comment:
- Therapeutic category: 2529 6419
- ATC code: G01AF21 J01XD02 P01AB02
- Product: D01426<JP/US>

Cross-references:
- CAS: 19387-91-8
- PubChem: 7848489
- ChEBI: 63627
- LigandBox: D01426
- NIKKAJI: J2.752I
